RHEA:42172: (11Z)-eicosenoyl-CoA + AH2 + O2 = (8Z,11Z)-eicosadienoyl-CoA + A + 2 H2O

Participants:
- (11Z)-eicosenoyl-CoA [(11Z)-eicosenoyl-CoA(4−)]: CHEBI:74069; formula C41H68N7O17P3S, charge -4; SMILES CCCCCCCC/C=C\CCCCCCCCCC(=O)SCCNC(=O)CCNC(=O)[C@H](O)C(C)(C)COP(=O)([O-])OP(=O)([O-])OC[C@H]1O[C@@H](n2cnc3c(N)ncnc32)[C@H](O)[C@@H]1OP(=O)([O-])[O-]
- AH2 [hydrogen donor]: CHEBI:17499; formula H2R, charge 0; SMILES [H]*[H]
- O2 [dioxygen]: CHEBI:15379; formula O2, charge 0; SMILES O=O
- (8Z,11Z)-eicosadienoyl-CoA [(8Z,11Z)-icosadienoyl-CoA(4−)]: CHEBI:78670; formula C41H66N7O17P3S, charge -4; SMILES CCCCCCCC/C=C\C/C=C\CCCCCCC(=O)SCCNC(=O)CCNC(=O)[C@H](O)C(C)(C)COP(=O)([O-])OP(=O)([O-])OC[C@H]1O[C@@H](n2cnc3c(N)ncnc32)[C@H](O)[C@@H]1OP(=O)([O-])[O-]
- A [hydrogen acceptor]: CHEBI:13193; formula R, charge 0; SMILES *
- 2 x H2O [water]: CHEBI:15377; formula H2O, charge 0; SMILES O
Reaction SMILES (left to right): CCCCCCCC/C=C\CCCCCCCCCC(=O)SCCNC(=O)CCNC(=O)[C@H](O)C(C)(C)COP(=O)([O-])OP(=O)([O-])OC[C@H]1O[C@@H](N2C=NC3=C2N=CN=C3N)[C@H](O)[C@@H]1OP(=O)([O-])[O-].[H]*[H].O=O>>CCCCCCCC/C=C\C/C=C\CCCCCCC(=O)SCCNC(=O)CCNC(=O)[C@H](O)C(C)(C)COP(=O)([O-])OP(=O)([O-])OC[C@H]1O[C@@H](N2C=NC3=C2N=CN=C3N)[C@H](O)[C@@H]1OP(=O)([O-])[O-].*.[H]O[H].[H]O[H]
Status: approved, chemically balanced.

Literature: PMID:10328826
